Organism: Homo sapiens
Source: CollecTRI2
Regulator class: candidate transcription cofactor
Content: signed links from curated resources and from text mining of abstracts (ExTRI2); counts in brackets are statements of an increase or a decrease

Activated targets (17):
- MCL1 (MCL1 apoptosis regulator, BCL2 family member): ExTRI2 (3 up, 0 down); PMID 26603262, 31045274, 31349793
- CDK1 (cyclin dependent kinase 1): ExTRI2 (2 up, 1 down); PMID 37572218, 35444283
- VIM (vimentin): ExTRI2; PMID 33476715
- NANOG (Nanog homeobox): ExTRI2; PMID 26416983
- E2F2 (E2F transcription factor 2): ExTRI2; PMID 18355447
- SKP2 (S-phase kinase associated protein 2): ExTRI2; PMID 25739982
- FOXM1 (forkhead box M1): ExTRI2 (2 up, 0 down); PMID 30795624, 35444283
- LIN9 (lin-9 DREAM MuvB core complex component): ExTRI2; PMID 24475316
- CCNA2 (cyclin A2): ExTRI2 (3 up, 0 down); PMID 24475316, 23787781
- POU5F1 (POU class 5 homeobox 1): ExTRI2; PMID 28162122
- COL1A1 (collagen type I alpha 1 chain): ExTRI2; PMID 22454377
- KCNB1 (potassium voltage-gated channel subfamily B member 1): ExTRI2; PMID 24647953
- CDK3 (cyclin dependent kinase 3): ExTRI2 (2 up, 0 down); PMID 37104883
- MYC (MYC proto-oncogene, bHLH transcription factor): ExTRI2; PMID 31072916
- PKMYT1 (protein kinase, membrane associated tyrosine/threonine 1): ExTRI2 (2 up, 0 down); PMID 37572218
- CCNE2 (cyclin E2): ExTRI2; PMID 30150405
- CDK2 (cyclin dependent kinase 2): ExTRI2 (2 up, 1 down); PMID 23109421, 26204491, 36207346, 27888798, 28606920, 29551768, 24004674

Repressed targets (10):
- BARD1 (BRCA1 associated RING domain 1): ExTRI2; PMID 15665273
- BAX (BCL2 associated X, apoptosis regulator): ExTRI2; PMID 28162122, 31072916
- BRCA1 (BRCA1 DNA repair associated): ExTRI2; PMID 15665273
- CDH1 (cadherin 1): ExTRI2; PMID 33679655, 33476715
- FBXW7 (F-box and WD repeat domain containing 7): ExTRI2; PMID 22120721
- GADD45B (growth arrest and DNA damage inducible beta): ExTRI2; PMID 15963945
- NFKBIA (NFKB inhibitor alpha): ExTRI2; PMID 33476715
- SNAI1 (snail family transcriptional repressor 1): ExTRI2; PMID 33679655
- SNAI2 (snail family transcriptional repressor 2): ExTRI2; PMID 33679655
- TP53 (tumor protein p53): ExTRI2; PMID 34289085

Targets with no sign in the literature, given a positive sign by the database's default rules (7):
- CENPA (centromere protein A): ExTRI2; PMID 28760857
- PDCD5 (programmed cell death 5): ExTRI2; PMID 36091953
- RB1 (RB transcriptional corepressor 1): ExTRI2; PMID 26008974
- CCND1 (cyclin D1): ExTRI2; PMID 17517369
- CDC45 (cell division cycle 45): ExTRI2; PMID 36091953
- CDCA2 (cell division cycle associated 2): ExTRI2; PMID 10402441
- BCL2 (BCL2 apoptosis regulator): ExTRI2; PMID 31072916

Regulator: CCNE1 (cyclin E1)
